STIP1 homology and U-box containing protein 1 (STIP1 homology and U- box containing protein 1, isoform CRA_c) (gene STUB1, UniProt Q9UNE7, HMDBP09259, locus 16p13.3)

Organism: Homo sapiens
Type: enzyme
EC: 2.3.2.27
Domains: TPR_1 (PF00515), U-box (PF04564)

Associated metabolites:
Adenosine monophosphate; Pyrophosphate; Adenosine triphosphate; Phosphate; TGF-beta

Gene Ontology:
Component: ubiquitin ligase complex; protein complex
Function: ubiquitin-protein ligase activity; acid-amino acid ligase activity; ligase activity, forming carbon-nitrogen bonds; ligase activity; binding; catalytic activity
Process: biopolymer metabolism; macromolecule metabolism; metabolism; physiological process; protein ubiquitination; ubiquitin cycle; protein modification; biopolymer modification